Hexachlorocyclohexane
Musca domestica, Comparative Toxicogenomics Database, MeSH D001556

Interactions in context:
- Hexachlorocyclohexane inhibits the reaction [gamma-Aminobutyric Acid results in increased activity of RDL protein] (PMID 17201770)
